A biochemical reaction

Equation:
Oleamide + H2O <=> (9Z)-Octadecenoic acid + Ammonia

Compounds:
  H2O (C00001, H2O)
  Ammonia (C00014, NH3)
  (9Z)-Octadecenoic acid (C00712, C18H34O2)
  Oleamide (C19670, C18H35NO)

Substrate-product pairs:
  (9Z)-Octadecenoic acid / Oleamide (RC00010)

The reaction described above: fatty acylamide amidohydrolase
KEGG reaction R09537

Enzymes:
  fatty acid amide hydrolase (EC 3.5.1.99)

Cross-references:
  RHEA: 26509
